A biochemical reaction

Equation:
ATP + Methylphosphonate <=> alpha-D-Ribose 1-methylphosphonate 5-triphosphate + Adenine

Compounds:
* ATP (C00002, C10H16N5O13P3)
* Adenine (C00147, C5H5N5)
* Methylphosphonate (C20396, CH5O3P)
* alpha-D-Ribose 1-methylphosphonate 5-triphosphate (C20422, C6H16O16P4)

Substrate-product pairs:
* Methylphosphonate / alpha-D-Ribose 1-methylphosphonate 5-triphosphate (RC00005)
* ATP / Adenine (RC00063)

Pathways:
* Phosphonate and phosphinate metabolism (map00440)
* Metabolic pathways (map01100)

Name of this reaction: ATP:methylphosphonate 5-triphosphoribosyltransferase
KEGG reaction R10185

Enzymes:
* alpha-D-ribose 1-methylphosphonate 5-triphosphate synthase (EC 2.7.8.37)

Orthologs:
* alpha-D-ribose 1-methylphosphonate 5-triphosphate synthase subunit PhnL (phnL, K05780): E. coli phnL
* alpha-D-ribose 1-methylphosphonate 5-triphosphate synthase subunit PhnI (phnI, K06164): E. coli phnI
* alpha-D-ribose 1-methylphosphonate 5-triphosphate synthase subunit PhnH (phnH, K06165): E. coli phnH
* alpha-D-ribose 1-methylphosphonate 5-triphosphate synthase subunit PhnG (phnG, K06166): E. coli phnG
